# Oxadiazon
KEGG compound C18496

Properties:
Formula: C15H18Cl2N2O3
Exact mass: 344.0694
Mol weight: 345.22

Classification:
Pesticides > Pesticides > Herbicides > Others

Cross-references:
CAS: 19666-30-9
PubChem: 124489170
ChEBI: 81786
PDB-CCD: S6Z[PDBj]
